NMD4 (SGD:S000004355)
Organism: Saccharomyces cerevisiae S288C
Type: Gene Ontology causal activity model

Annotated activities:
- NMD4 acts in nuclear-transcribed mRNA catabolic process, nonsense-mediated decay [physical interaction: PMID 7883168]
- NMD4 has no recorded molecular function [no data found: GO_REF:0000015]
Other statements:
- NMD4 (located in cytoplasm) [high throughput direct assay: PMID 14562095]
- NMD4 (located in nucleus) [high throughput direct assay: PMID 22842922]